Organism: Cereibacter sphaeroides (strain ATCC 17023 / DSM 158 / JCM 6121 / CCUG 31486 / LMG 2827 / NBRC 12203 / NCIMB 8253 / ATH 2.4.1.) (Rhodobacter sphaeroides)

Sub-pathway: 5-aminolevulinate from glycine
Step 1 of 1: 5-aminolevulinate synthase 1, gene hemA (RHOS4_15770), UniProt Q04512, EC 2.3.1.37
  succinyl-CoA + glycine + H(+) = 5-aminolevulinate + CO2 + CoA [RHEA:12921]
  Cofactors: pyridoxal 5'-phosphate
Step 1 of 1: 5-aminolevulinate synthase 2, gene hemT (RHOS4_30750), UniProt Q06965, EC 2.3.1.37
  succinyl-CoA + glycine + H(+) = 5-aminolevulinate + CO2 + CoA [RHEA:12921]
  Cofactors: pyridoxal 5'-phosphate

Sub-pathway: coproporphyrinogen-III from 5-aminolevulinate
Step 4 of 4: Uroporphyrinogen decarboxylase, gene hemE (RHOS4_22880), UniProt P32920, EC 4.1.1.37
  uroporphyrinogen III + 4 H(+) = coproporphyrinogen III + 4 CO2 [RHEA:19865]
  Regulation: Inhibited by N-ethyl-maleimide and phenylglyoxal.
  Location: Cytoplasm
  Function: Catalyzes the decarboxylation of four acetate groups of uroporphyrinogen-III to yield coproporphyrinogen-III.

Sub-pathway: protoporphyrinogen-IX from coproporphyrinogen-III (AdoMet route)
Step 1 of 1: Coproporphyrinogen III oxidase, anaerobic 1, gene hemN (RHOS4_19250), UniProt P33770, EC 1.3.98.3
  coproporphyrinogen III + 2 S-adenosyl-L-methionine = protoporphyrinogen IX + 2 5'-deoxyadenosine + 2 L-methionine + 2 CO2 [RHEA:15425]
  Cofactors: [4Fe-4S] cluster
  Location: Cytoplasm
Step 1 of 1: Oxygen-independent coproporphyrinogen III oxidase, gene hemZ (RHOS4_23070), UniProt P51008, EC 1.3.98.3
  coproporphyrinogen III + 2 S-adenosyl-L-methionine = protoporphyrinogen IX + 2 5'-deoxyadenosine + 2 L-methionine + 2 CO2 [RHEA:15425]
  Cofactors: [4Fe-4S] cluster
  Location: Cytoplasm

Sub-pathway: protoporphyrin-IX from protoporphyrinogen-IX
Step 1 of 1: Protoporphyrinogen IX oxidase, gene RHOS4_28450, UniProt Q53229, EC 1.3.99.-
  protoporphyrinogen IX + 3 A = protoporphyrin IX + 3 AH2 [RHEA:62000]
  Cofactors: heme b
  Location: Cell membrane; Multi-pass membrane protein
  Evidence for the pathway: by similarity

Pathway: protoporphyrin-IX biosynthesis (porphyrin-containing compound metabolism) in Cereibacter sphaeroides (strain ATCC 17023 / DSM 158 / JCM 6121 / CCUG 31486 / LMG 2827 / NBRC 12203 / NCIMB 8253 / ATH 2.4.1.) (Rhodobacter sphaeroides).
